Membrane receptor mechanism of EET in RCC
Arachidonic acid metabolism as a therapeutic target in AKI-to-CKD transition. Xiao-Jun Li, et al. Front Pharmacol. 2024;15(NA). PMC10957658, F4

Membrane receptor mechanism of EET in RCC. The cAMP-PKA, phosphoinositide 3-kinase (PI3K)-Akt, MAPK and Src kinase pathways promote RCC growth through the activation of gene expression. EET accelerates proliferation and the cell cycle and protects carcinoma cells from apoptosis through multiple signal transduction pathways. In addition, EET has been shown to regulate multiple cells in the microenvironment by promoting endothelial cell angiogenesis and inhibiting inflammation. HB-EGF, heparin-binding epidermal growth factor-like growth factor; CREBP, cAMP response-element binding protein; VEGF, vascular endothelial growth factor

Candidate Homo sapiens genes, from OCR of the figure and alias matching: CYP2C8, CYP2J2, CYP2C9, HBEGF, EGFR, FOXO1, CCND1, BAX, BCL2
